Compound: D-Galactose 1-phosphate
KEGG compound C03384

## Properties
Formula: C6H13O9P
Exact mass: 260.0297
Mol weight: 260.14

## Cross-references
CAS: 2255-14-3
PubChem: 6219
ChEBI: 37480
KNApSAcK: C00007391
PDB-CCD: GL1[PDBj]
J-GLOBAL: J92.787B
